Putrescine transport system permease protein potH (potH, PA0303)

Organism: Pseudomonas aeruginosa PAO1
Location: Cell inner membrane; Multi-pass membrane protein
General function: Involved in transporter activity
Specific function: Required for the activity of the bacterial periplasmic transport system of putrescine

Metabolites
Adenosine triphosphate; ADP; Hydrogen ion; Phosphate; Putrescine; Water

Gene Ontology
Component: cell part; membrane
Function: transporter activity
Process: establishment of localization; transport